Aluminum (part 8 of 8)
organism not stated, Comparative Toxicogenomics Database, MeSH D000535

- [APP protein modified form binds to Aluminum] which results in increased expression of RRH mRNA (PMID 21298039)
- [APP protein modified form binds to Aluminum] which results in increased expression of RSAD2 mRNA (PMID 21298039)
- [APP protein modified form binds to Aluminum] which results in increased expression of RTN3 mRNA (PMID 21298039)
- [APP protein modified form binds to Aluminum] which results in increased expression of RTP3 mRNA (PMID 21298039)
- [APP protein modified form binds to Aluminum] which results in increased expression of RXFP4 mRNA (PMID 21298039)
- [APP protein modified form binds to Aluminum] which results in increased expression of RXR mRNA (PMID 21298039)
- [APP protein modified form binds to Aluminum] which results in increased expression of S100A7A mRNA (PMID 21298039)
- [APP protein modified form binds to Aluminum] which results in increased expression of S1PR1 mRNA (PMID 21298039)
- [APP protein modified form binds to Aluminum] which results in increased expression of SAGE1 mRNA (PMID 21298039)
- [APP protein modified form binds to Aluminum] which results in increased expression of SAV1 mRNA (PMID 21298039)
- [APP protein modified form binds to Aluminum] which results in increased expression of SAXO4 mRNA (PMID 21298039)
- [APP protein modified form binds to Aluminum] which results in increased expression of SBK1 mRNA (PMID 21298039)
- [APP protein modified form binds to Aluminum] which results in increased expression of SBSPON mRNA (PMID 21298039)
- [APP protein modified form binds to Aluminum] which results in increased expression of SCAF1 mRNA (PMID 21298039)
- [APP protein modified form binds to Aluminum] which results in increased expression of SCD4 mRNA (PMID 21298039)
- [APP protein modified form binds to Aluminum] which results in increased expression of SCN1A mRNA (PMID 21298039)
- [APP protein modified form binds to Aluminum] which results in increased expression of SCN1B mRNA (PMID 21298039)
- [APP protein modified form binds to Aluminum] which results in increased expression of SCP2D1 mRNA (PMID 21298039)
- [APP protein modified form binds to Aluminum] which results in increased expression of SEC14L3 mRNA (PMID 21298039)
- [APP protein modified form binds to Aluminum] which results in increased expression of SELENOP mRNA (PMID 21298039)
- [APP protein modified form binds to Aluminum] which results in increased expression of SEMA7A mRNA (PMID 21298039)
- [APP protein modified form binds to Aluminum] which results in increased expression of SEPTIN11 mRNA (PMID 21298039)
- [APP protein modified form binds to Aluminum] which results in increased expression of SESN3 mRNA (PMID 21298039)
- [APP protein modified form binds to Aluminum] which results in increased expression of SFMBT2 mRNA (PMID 21298039)
- [APP protein modified form binds to Aluminum] which results in increased expression of SFTA2 mRNA (PMID 21298039)
- [APP protein modified form binds to Aluminum] which results in increased expression of SGPP2 mRNA (PMID 21298039)
- [APP protein modified form binds to Aluminum] which results in increased expression of SHANK2 mRNA (PMID 21298039)
- [APP protein modified form binds to Aluminum] which results in increased expression of SIGLEC10 mRNA (PMID 21298039)
- [APP protein modified form binds to Aluminum] which results in increased expression of SIPA1L3 mRNA (PMID 21298039)
- [APP protein modified form binds to Aluminum] which results in increased expression of SLC13A4 mRNA (PMID 21298039)
- [APP protein modified form binds to Aluminum] which results in increased expression of SLC16A2 mRNA (PMID 21298039)
- [APP protein modified form binds to Aluminum] which results in increased expression of SLC17A2 mRNA (PMID 21298039)
- [APP protein modified form binds to Aluminum] which results in increased expression of SLC19A1 mRNA (PMID 21298039)
- [APP protein modified form binds to Aluminum] which results in increased expression of SLC1A3 mRNA (PMID 21298039)
- [APP protein modified form binds to Aluminum] which results in increased expression of SLC22A10 mRNA (PMID 21298039)
- [APP protein modified form binds to Aluminum] which results in increased expression of SLC22A20 mRNA (PMID 21298039)
- [APP protein modified form binds to Aluminum] which results in increased expression of SLC22A25 mRNA (PMID 21298039)
- [APP protein modified form binds to Aluminum] which results in increased expression of SLC22A5 mRNA (PMID 21298039)
- [APP protein modified form binds to Aluminum] which results in increased expression of SLC22A8 mRNA (PMID 21298039)
- [APP protein modified form binds to Aluminum] which results in increased expression of SLC24A4 mRNA (PMID 21298039)
- [APP protein modified form binds to Aluminum] which results in increased expression of SLC25A45 mRNA (PMID 21298039)
- [APP protein modified form binds to Aluminum] which results in increased expression of SLC29A2 mRNA (PMID 21298039)
- [APP protein modified form binds to Aluminum] which results in increased expression of SLC2A14 mRNA (PMID 21298039)
- [APP protein modified form binds to Aluminum] which results in increased expression of SLC2A9 mRNA (PMID 21298039)
- [APP protein modified form binds to Aluminum] which results in increased expression of SLC30A4 mRNA (PMID 21298039)
- [APP protein modified form binds to Aluminum] which results in increased expression of SLC34A2 mRNA (PMID 21298039)
- [APP protein modified form binds to Aluminum] which results in increased expression of SLC38A6 mRNA (PMID 21298039)
- [APP protein modified form binds to Aluminum] which results in increased expression of SLC39A5 mRNA (PMID 21298039)
- [APP protein modified form binds to Aluminum] which results in increased expression of SLC39A9 mRNA (PMID 21298039)
- [APP protein modified form binds to Aluminum] which results in increased expression of SLC4A10 mRNA (PMID 21298039)
- [APP protein modified form binds to Aluminum] which results in increased expression of SLC5A4 mRNA (PMID 21298039)
- [APP protein modified form binds to Aluminum] which results in increased expression of SLC6A11 mRNA (PMID 21298039)
- [APP protein modified form binds to Aluminum] which results in increased expression of SLC6A16 mRNA (PMID 21298039)
- [APP protein modified form binds to Aluminum] which results in increased expression of SLC6A19 mRNA (PMID 21298039)
- [APP protein modified form binds to Aluminum] which results in increased expression of SLC6A3 mRNA (PMID 21298039)
- [APP protein modified form binds to Aluminum] which results in increased expression of SLC6A8 mRNA (PMID 21298039)
- [APP protein modified form binds to Aluminum] which results in increased expression of SLC7A4 mRNA (PMID 21298039)
- [APP protein modified form binds to Aluminum] which results in increased expression of SLC7A6 mRNA (PMID 21298039)
- [APP protein modified form binds to Aluminum] which results in increased expression of SLC8A3 mRNA (PMID 21298039)
- [APP protein modified form binds to Aluminum] which results in increased expression of SMAD9 mRNA (PMID 21298039)
- [APP protein modified form binds to Aluminum] which results in increased expression of SMARCA2 mRNA (PMID 21298039)
- [APP protein modified form binds to Aluminum] which results in increased expression of SMCO3 mRNA (PMID 21298039)
- [APP protein modified form binds to Aluminum] which results in increased expression of SMCR5 mRNA (PMID 21298039)
- [APP protein modified form binds to Aluminum] which results in increased expression of SMIM3 mRNA (PMID 21298039)
- [APP protein modified form binds to Aluminum] which results in increased expression of SMYD1 mRNA (PMID 21298039)
- [APP protein modified form binds to Aluminum] which results in increased expression of SNHG15 mRNA (PMID 21298039)
- [APP protein modified form binds to Aluminum] which results in increased expression of SNORD123 mRNA (PMID 21298039)
- [APP protein modified form binds to Aluminum] which results in increased expression of SNTB1 mRNA (PMID 21298039)
- [APP protein modified form binds to Aluminum] which results in increased expression of SNTG1 mRNA (PMID 21298039)
- [APP protein modified form binds to Aluminum] which results in increased expression of SNX13 mRNA (PMID 21298039)
- [APP protein modified form binds to Aluminum] which results in increased expression of SNX8 mRNA (PMID 21298039)
- [APP protein modified form binds to Aluminum] which results in increased expression of SOHLH1 mRNA (PMID 21298039)
- [APP protein modified form binds to Aluminum] which results in increased expression of SOS2 mRNA (PMID 21298039)
- [APP protein modified form binds to Aluminum] which results in increased expression of SOWAHD mRNA (PMID 21298039)
- [APP protein modified form binds to Aluminum] which results in increased expression of SPATS1 mRNA (PMID 21298039)
- [APP protein modified form binds to Aluminum] which results in increased expression of SPATS2 mRNA (PMID 21298039)
- [APP protein modified form binds to Aluminum] which results in increased expression of SPHK1 mRNA (PMID 21298039)
- [APP protein modified form binds to Aluminum] which results in increased expression of SPIB mRNA (PMID 21298039)
- [APP protein modified form binds to Aluminum] which results in increased expression of SPMIP7 mRNA (PMID 21298039)
- [APP protein modified form binds to Aluminum] which results in increased expression of SPOCD1 mRNA (PMID 21298039)
- [APP protein modified form binds to Aluminum] which results in increased expression of SRGAP3 mRNA (PMID 21298039)
- [APP protein modified form binds to Aluminum] which results in increased expression of SRL mRNA (PMID 21298039)
- [APP protein modified form binds to Aluminum] which results in increased expression of SRRM5 mRNA (PMID 21298039)
- [APP protein modified form binds to Aluminum] which results in increased expression of ST3GAL1 mRNA (PMID 21298039)
- [APP protein modified form binds to Aluminum] which results in increased expression of ST6GALNAC3 mRNA (PMID 21298039)
- [APP protein modified form binds to Aluminum] which results in increased expression of ST8SIA3 mRNA (PMID 21298039)
- [APP protein modified form binds to Aluminum] which results in increased expression of STAU mRNA (PMID 21298039)
- [APP protein modified form binds to Aluminum] which results in increased expression of STH mRNA (PMID 21298039)
- [APP protein modified form binds to Aluminum] which results in increased expression of STK32A mRNA (PMID 21298039)
- [APP protein modified form binds to Aluminum] which results in increased expression of STN1 mRNA (PMID 21298039)
- [APP protein modified form binds to Aluminum] which results in increased expression of STRN mRNA (PMID 21298039)
- [APP protein modified form binds to Aluminum] which results in increased expression of STX6 mRNA (PMID 21298039)
- [APP protein modified form binds to Aluminum] which results in increased expression of STXBP1 mRNA (PMID 21298039)
- [APP protein modified form binds to Aluminum] which results in increased expression of SVIL mRNA (PMID 21298039)
- [APP protein modified form binds to Aluminum] which results in increased expression of SYN3 mRNA (PMID 21298039)
- [APP protein modified form binds to Aluminum] which results in increased expression of SYNPR mRNA (PMID 21298039)
- [APP protein modified form binds to Aluminum] which results in increased expression of SYPL2 mRNA (PMID 21298039)
- [APP protein modified form binds to Aluminum] which results in increased expression of SYT3 mRNA (PMID 21298039)
- [APP protein modified form binds to Aluminum] which results in increased expression of SYTL5 mRNA (PMID 21298039)
- [APP protein modified form binds to Aluminum] which results in increased expression of TAAR2 mRNA (PMID 21298039)
- [APP protein modified form binds to Aluminum] which results in increased expression of TAAR6 mRNA (PMID 21298039)
- [APP protein modified form binds to Aluminum] which results in increased expression of TAC4 mRNA (PMID 21298039)
- [APP protein modified form binds to Aluminum] which results in increased expression of TACC3 mRNA (PMID 21298039)
- [APP protein modified form binds to Aluminum] which results in increased expression of TAS2R42 mRNA (PMID 21298039)
- [APP protein modified form binds to Aluminum] which results in increased expression of TBC1D10A mRNA (PMID 21298039)
- [APP protein modified form binds to Aluminum] which results in increased expression of TBC1D31 mRNA (PMID 21298039)
- [APP protein modified form binds to Aluminum] which results in increased expression of TBXT mRNA (PMID 21298039)
- [APP protein modified form binds to Aluminum] which results in increased expression of TCL6 mRNA (PMID 21298039)
- [APP protein modified form binds to Aluminum] which results in increased expression of TCOF1 mRNA (PMID 21298039)
- [APP protein modified form binds to Aluminum] which results in increased expression of TCTA mRNA (PMID 21298039)
- [APP protein modified form binds to Aluminum] which results in increased expression of TDO2 mRNA (PMID 21298039)
- [APP protein modified form binds to Aluminum] which results in increased expression of TENM1 mRNA (PMID 21298039)
- [APP protein modified form binds to Aluminum] which results in increased expression of TEP1 mRNA (PMID 21298039)
- [APP protein modified form binds to Aluminum] which results in increased expression of TEX14 mRNA (PMID 21298039)
- [APP protein modified form binds to Aluminum] which results in increased expression of TFEC mRNA (PMID 21298039)
- [APP protein modified form binds to Aluminum] which results in increased expression of TFR2 mRNA (PMID 21298039)
- [APP protein modified form binds to Aluminum] which results in increased expression of TGFBR1 mRNA (PMID 21298039)
- [APP protein modified form binds to Aluminum] which results in increased expression of THAP8 mRNA (PMID 21298039)
- [APP protein modified form binds to Aluminum] which results in increased expression of THEMIS mRNA (PMID 21298039)
- [APP protein modified form binds to Aluminum] which results in increased expression of THTPA mRNA (PMID 21298039)
- [APP protein modified form binds to Aluminum] which results in increased expression of TIPIN mRNA (PMID 21298039)
- [APP protein modified form binds to Aluminum] which results in increased expression of TLN2 mRNA (PMID 21298039)
- [APP protein modified form binds to Aluminum] which results in increased expression of TMEM121B mRNA (PMID 21298039)
- [APP protein modified form binds to Aluminum] which results in increased expression of TMEM132B mRNA (PMID 21298039)
- [APP protein modified form binds to Aluminum] which results in increased expression of TMEM151B mRNA (PMID 21298039)
- [APP protein modified form binds to Aluminum] which results in increased expression of TMEM185A mRNA (PMID 21298039)
- [APP protein modified form binds to Aluminum] which results in increased expression of TMEM229B mRNA (PMID 21298039)
- [APP protein modified form binds to Aluminum] which results in increased expression of TMEM266 mRNA (PMID 21298039)
- [APP protein modified form binds to Aluminum] which results in increased expression of TMEM43 mRNA (PMID 21298039)
- [APP protein modified form binds to Aluminum] which results in increased expression of TMF1 mRNA (PMID 21298039)
- [APP protein modified form binds to Aluminum] which results in increased expression of TMPRSS7 mRNA (PMID 21298039)
- [APP protein modified form binds to Aluminum] which results in increased expression of TMX4 mRNA (PMID 21298039)
- [APP protein modified form binds to Aluminum] which results in increased expression of TNFSF10 mRNA (PMID 21298039)
- [APP protein modified form binds to Aluminum] which results in increased expression of TNS3 mRNA (PMID 21298039)
- [APP protein modified form binds to Aluminum] which results in increased expression of TOE1 mRNA (PMID 21298039)
- [APP protein modified form binds to Aluminum] which results in increased expression of TOGARAM1 mRNA (PMID 21298039)
- [APP protein modified form binds to Aluminum] which results in increased expression of TPD52L1 mRNA (PMID 21298039)
- [APP protein modified form binds to Aluminum] which results in increased expression of TPM2 mRNA (PMID 21298039)
- [APP protein modified form binds to Aluminum] which results in increased expression of TRGV9 mRNA (PMID 21298039)
- [APP protein modified form binds to Aluminum] which results in increased expression of TRHDE mRNA (PMID 21298039)
- [APP protein modified form binds to Aluminum] which results in increased expression of TRIM31 mRNA (PMID 21298039)
- [APP protein modified form binds to Aluminum] which results in increased expression of TRIM61 mRNA (PMID 21298039)
- [APP protein modified form binds to Aluminum] which results in increased expression of TRIM6 mRNA (PMID 21298039)
- [APP protein modified form binds to Aluminum] which results in increased expression of TRIO mRNA (PMID 21298039)
- [APP protein modified form binds to Aluminum] which results in increased expression of TRMT61A mRNA (PMID 21298039)
- [APP protein modified form binds to Aluminum] which results in increased expression of TRPA1 mRNA (PMID 21298039)
- [APP protein modified form binds to Aluminum] which results in increased expression of TRPV6 mRNA (PMID 21298039)
- [APP protein modified form binds to Aluminum] which results in increased expression of TRRAP mRNA (PMID 21298039)
- [APP protein modified form binds to Aluminum] which results in increased expression of TSGA10IP mRNA (PMID 21298039)
- [APP protein modified form binds to Aluminum] which results in increased expression of TSPEAR-AS2 mRNA (PMID 21298039)
- [APP protein modified form binds to Aluminum] which results in increased expression of TSPO2 mRNA (PMID 21298039)
- [APP protein modified form binds to Aluminum] which results in increased expression of TTC7A mRNA (PMID 21298039)
- [APP protein modified form binds to Aluminum] which results in increased expression of TTLL8 mRNA (PMID 21298039)
- [APP protein modified form binds to Aluminum] which results in increased expression of TTTY12 mRNA (PMID 21298039)
- [APP protein modified form binds to Aluminum] which results in increased expression of TUBAL3 mRNA (PMID 21298039)
- [APP protein modified form binds to Aluminum] which results in increased expression of TUT7 mRNA (PMID 21298039)
- [APP protein modified form binds to Aluminum] which results in increased expression of TXNDC2 mRNA (PMID 21298039)
- [APP protein modified form binds to Aluminum] which results in increased expression of TYW1 mRNA (PMID 21298039)
- [APP protein modified form binds to Aluminum] which results in increased expression of UBASH3A mRNA (PMID 21298039)
- [APP protein modified form binds to Aluminum] which results in increased expression of UBE2I mRNA (PMID 21298039)
- [APP protein modified form binds to Aluminum] which results in increased expression of UBE2J2 mRNA (PMID 21298039)
- [APP protein modified form binds to Aluminum] which results in increased expression of UBQLN3 mRNA (PMID 21298039)
- [APP protein modified form binds to Aluminum] which results in increased expression of UGT2B11 mRNA (PMID 21298039)
- [APP protein modified form binds to Aluminum] which results in increased expression of UNC13A mRNA (PMID 21298039)
- [APP protein modified form binds to Aluminum] which results in increased expression of UNC79 mRNA (PMID 21298039)
- [APP protein modified form binds to Aluminum] which results in increased expression of USE1 mRNA (PMID 21298039)
- [APP protein modified form binds to Aluminum] which results in increased expression of USH1C mRNA (PMID 21298039)
- [APP protein modified form binds to Aluminum] which results in increased expression of USO1 mRNA (PMID 21298039)
- [APP protein modified form binds to Aluminum] which results in increased expression of USP12 mRNA (PMID 21298039)
- [APP protein modified form binds to Aluminum] which results in increased expression of UTRN mRNA (PMID 21298039)
- [APP protein modified form binds to Aluminum] which results in increased expression of VAMP4 mRNA (PMID 21298039)
- [APP protein modified form binds to Aluminum] which results in increased expression of VCY mRNA (PMID 21298039)
- [APP protein modified form binds to Aluminum] which results in increased expression of VDR mRNA (PMID 21298039)
- [APP protein modified form binds to Aluminum] which results in increased expression of VENTX mRNA (PMID 21298039)
- [APP protein modified form binds to Aluminum] which results in increased expression of VILL mRNA (PMID 21298039)
- [APP protein modified form binds to Aluminum] which results in increased expression of VIPAS39 mRNA (PMID 21298039)
- [APP protein modified form binds to Aluminum] which results in increased expression of VRTN mRNA (PMID 21298039)
- [APP protein modified form binds to Aluminum] which results in increased expression of WDFY4 mRNA (PMID 21298039)
- [APP protein modified form binds to Aluminum] which results in increased expression of WDR17 mRNA (PMID 21298039)
- [APP protein modified form binds to Aluminum] which results in increased expression of WDR33 mRNA (PMID 21298039)
- [APP protein modified form binds to Aluminum] which results in increased expression of WNT11 mRNA (PMID 21298039)
- [APP protein modified form binds to Aluminum] which results in increased expression of WNT9A mRNA (PMID 21298039)
- [APP protein modified form binds to Aluminum] which results in increased expression of XKR6 mRNA (PMID 21298039)
- [APP protein modified form binds to Aluminum] which results in increased expression of XKRY mRNA (PMID 21298039)
- [APP protein modified form binds to Aluminum] which results in increased expression of XPNPEP3 mRNA (PMID 21298039)
- [APP protein modified form binds to Aluminum] which results in increased expression of YES1 mRNA (PMID 21298039)
- [APP protein modified form binds to Aluminum] which results in increased expression of ZBTB16 mRNA (PMID 21298039)
- [APP protein modified form binds to Aluminum] which results in increased expression of ZBTB22 mRNA (PMID 21298039)
- [APP protein modified form binds to Aluminum] which results in increased expression of ZBTB49 mRNA (PMID 21298039)
- [APP protein modified form binds to Aluminum] which results in increased expression of ZC3HC1 mRNA (PMID 21298039)
- [APP protein modified form binds to Aluminum] which results in increased expression of ZFP36 mRNA (PMID 21298039)
- [APP protein modified form binds to Aluminum] which results in increased expression of ZFP41 mRNA (PMID 21298039)
- [APP protein modified form binds to Aluminum] which results in increased expression of ZMYND8 mRNA (PMID 21298039)
- [APP protein modified form binds to Aluminum] which results in increased expression of ZNF121 mRNA (PMID 21298039)
- [APP protein modified form binds to Aluminum] which results in increased expression of ZNF215 mRNA (PMID 21298039)
- [APP protein modified form binds to Aluminum] which results in increased expression of ZNF219 mRNA (PMID 21298039)
- [APP protein modified form binds to Aluminum] which results in increased expression of ZNF225 mRNA (PMID 21298039)
- [APP protein modified form binds to Aluminum] which results in increased expression of ZNF292 mRNA (PMID 21298039)
- [APP protein modified form binds to Aluminum] which results in increased expression of ZNF326 mRNA (PMID 21298039)
- [APP protein modified form binds to Aluminum] which results in increased expression of ZNF37BP mRNA (PMID 21298039)
- [APP protein modified form binds to Aluminum] which results in increased expression of ZNF408 mRNA (PMID 21298039)
- [APP protein modified form binds to Aluminum] which results in increased expression of ZNF502 mRNA (PMID 21298039)
- [APP protein modified form binds to Aluminum] which results in increased expression of ZNF503 mRNA (PMID 21298039)
- [APP protein modified form binds to Aluminum] which results in increased expression of ZNF524 mRNA (PMID 21298039)
- [APP protein modified form binds to Aluminum] which results in increased expression of ZNF530 mRNA (PMID 21298039)
- [APP protein modified form binds to Aluminum] which results in increased expression of ZNF544 mRNA (PMID 21298039)
- [APP protein modified form binds to Aluminum] which results in increased expression of ZNF561 mRNA (PMID 21298039)
- [APP protein modified form binds to Aluminum] which results in increased expression of ZNF575 mRNA (PMID 21298039)
- [APP protein modified form binds to Aluminum] which results in increased expression of ZNF652 mRNA (PMID 21298039)
- [APP protein modified form binds to Aluminum] which results in increased expression of ZNF878 mRNA (PMID 21298039)
- [APP protein modified form binds to Aluminum] which results in increased expression of ZNRF1 mRNA (PMID 21298039)
- [APP protein modified form binds to Aluminum] which results in increased expression of ZPBP mRNA (PMID 21298039)
- [APP protein modified form binds to Aluminum] which results in increased expression of ZSCAN22 mRNA (PMID 21298039)
- BAX protein affects the susceptibility to Aluminum (PMID 18646519)
- [[TF protein binds to Aluminum] which co-treated with Calcitriol] results in decreased secretion of BGLAP protein (PMID 1476184)
- [[TF protein binds to Aluminum] which co-treated with Calcitriol] results in increased secretion of BGLAP protein (PMID 1476184)
- NPY protein affects the metabolism of Aluminum (PMID 11709213)
- Aluminum inhibits the reaction [PTH protein results in increased chemical synthesis of Cyclic AMP] (PMID 9626627)
- Aluminum promotes the reaction [Cholera Toxin promotes the reaction [PTH protein results in increased chemical synthesis of Cyclic AMP]] (PMID 9626627)
- Pertussis Toxin inhibits the reaction [Aluminum inhibits the reaction [PTH protein results in increased chemical synthesis of Cyclic AMP]] (PMID 9626627)
- PYY protein affects the metabolism of Aluminum (PMID 11709213)
- TF protein affects the susceptibility to Aluminum (PMID 19859668)
- TF protein binds to Aluminum (PMID 1476184)

Effects on cell and tissue processes:
- Aluminum results in decreased long-term synaptic potentiation (PMID 24973631)
